SAMD4B (Homo sapiens): relations recorded in Comparative Toxicogenomics Database
This database curates links between chemicals and genes. Its gene-to-gene pairs are inferred by rule, often only because both genes are linked to the same chemical, so the cited papers may not show a direct effect.

SAMD4B has its state changed by OGA.
SAMD4B is affected by 2,3,7,8-tetrachlorodibenzodioxine [PMID 21570461, 22574217, 34747641]; Delta(9)-tetrahydrocannabinol [PMID 29691375]; FR900359 [PMID 37730182]; N(alpha)-methyl-L-tryptophan [PMID 31054353]; aflatoxin B1 [PMID 30157460]; caffeine [PMID 35688186]; cobalt dichloride [PMID 19320972]; coumarin [PMID 35688186]; dicrotophos [PMID 28302478]; doxorubicin [PMID 29803840]; enzyme inhibitor [PMID 23301498]; gold molecular entity [PMID 34973136]; ozone [PMID 35430440]; paracetamol [PMID 21420995, 26690555, 29067470]; potassium dichromate [PMID 23718831]; quercetin [PMID 35688186]; ribonucleotide; ursodeoxycholic acid [PMID 18422935].